Organism: Mus musculus

Ligands in cell-cell communication lists:
Tnfsf12 (Tumor necrosis factor ligand superfamily member 12): listed by ConnectomeDB2025, LIANA mouse consensus, NicheNet v1; inferred from the human pair; predicted; PMID 19473660
Hp (Haptoglobin): listed by ConnectomeDB2025, LIANA mouse consensus; inferred from the human pair; PMID 27294203
Adamts13 (A disintegrin and metalloproteinase with thrombospondin motifs 13): listed by ConnectomeDB2025; inferred from the human pair; PMID 29296945

Receptor: Cd163
Protein name: Scavenger receptor cysteine-rich type 1 protein M130